Pathway figure: Neuropathies and neurological dysfunction induced by coronaviruses
Paper: Neuropathies and neurological dysfunction induced by coronaviruses. Mina Gholami, et al. J Neurovirol. 2021;27(3):380-396. PMC8117458, F4
Possible Homo sapiens genes, matched automatically to the figure's text: TNF, TGFB1, TGFB2, TGFB3, IFN1@, IFNA1, IFNA2, IFNA17, IFNA4, IFNA5, IFNA6, IFNA7, IFNA8, IFNA10, IFNA13, IFNA14, IFNA16, IFNA21

Caption: Coronaviruses induced neural neuro-inflammation was mediated via production of some cytokine and chemokine such as Interleukin (IL)-1,6,12,18,36 and Tumor Necrosis Factor alpha(TNF-α) and Interferon alpha(IFN-α) and Tumor Growth Factor beta(TGF-β) and some proteins such as chemokine chemoattractant protein-1 (CCL2) such as activation, monocyte chemoattractant protein-1(MCP-1). All this biomarkers cause initiation of inflammatory signaling in astrocyte and neuron which led to activation of extrinsic pathway of apoptosis in neuronal cell and lead neurodegeneration
